Polypeptide chain elongation in Prochlorococcus marinus (strain MIT 9215)

Class: Protein biosynthesis

Member: Elongation factor P, gene efp (P9215_00251), UniProt A8G213
  Location: Cytoplasm
  Function: Involved in peptide bond synthesis. Stimulates efficient translation and peptide-bond synthesis on native or reconstituted 70S ribosomes in vitro. Probably functions indirectly by altering the affinity of the ribosome for aminoacyl-tRNA, thus increasing their reactivity as acceptors for peptidyl transferase.
  Evidence for the pathway: by sequence model
